Cyb5r3 (MGI:MGI:94893)
GO-CAM causal activity model. Organism: Mus musculus.

Annotated activities:
- Cyb5r3 has cytochrome-b5 reductase activity, acting on NAD(P)H [sequence orthology: GO_REF:0000008]
- Cyb5r3 has protein binding; input Rabl2; occurs in testis [physical interaction: PMID 23055941]
Other statements:
- Cyb5r3 (located in mitochondrial inner membrane) [high throughput direct assay: PMID 12865426]